Type: protein
Organism: Homo sapiens

Curated causal relations that act on it:
ATM (Serine-protein kinase ATM) up-regulates the activity of [this protein] by phosphorylation at Thr117 (EPNPEYStQQAPNKA).
  Evidence (PMID 18449195; Mus musculus, foreskin fibroblast cell line): Ataxia telangiectasia mutated (ATM) kinase phosphorylates hSSB1 in response to DNA double-strand breaks (DSBs). This phosphorylation event is required for DNA damage-induced stabilization of hSSB1.

FBXL5 (F-box/LRR-repeat protein 5) destabilizes [this protein] by binding.
  Evidence (PMID 25249620; Homo sapiens, HEK-293 cell): Here, we report that hSSB1 is the bona fide substrate for an Fbxl5-containing SCF (Skp1-Cul1-F box) E3 ligase. Fbxl5 interacts with and targets hSSB1 for ubiquitination and degradation, which could be prevented by ATM-mediated hSSB1 T117 phosphorylation.

Cullin 1-RBX1-Skp1 (complex: RBX1, SKP1, CUL1) destabilizes [this protein] by polyubiquitination.
  Evidence (PMID 25249620; Homo sapiens, A-549 cell): Here, we report that hSSB1 is the bona fide substrate for an Fbxl5-containing SCF (Skp1-Cul1-F box) E3 ligase. Fbxl5 interacts with and targets hSSB1 for ubiquitination and degradation, which could be prevented by ATM-mediated hSSB1 T117 phosphorylation.

Regulated entity: NABP2
Identifier: Q9BQ15
Protein name: SOSS complex subunit B1